Research progress on the hedgehog signalling pathway in regulating bone formation and homeostasis
Research progress on the hedgehog signalling pathway in regulating bone formation and homeostasis. Huan Zhou, et al. Cell Prolif. 2022 Jan;55(1):e13162. PMC8780935, F3

Hedgehog signalling interacts with other signalling pathways (Wnt, BMP, PTHrP) to regulate bone formation. Hh and Wnt signalling can functionally antagonistic or work synergistically through common regulators in terms of sFRP‐1, HHIP, Gαs, Msi1 Gli3, Wnt5, GSK3 and β‐catenin during osteogenesis. Hh and BMP signalling usually has a synergistic effect on the osteogenic process in that they can induce each other's expression or enhance each other's function (Shh, Ihh, BMP‐2, BMP‐7 and BMP‐9). Ihh‐PTHrP axis is critical to bone homeostasis, not only via the endochondral pathway but also in the bone remodelling process, which could modulate the expression of OPG and RANKL. PTHrP, parathyroid hormone‐related protein; sFRP‐1, secreted frizzled‐related protein 1; BMP, bone morphogenetic protein; HHIP, hedgehog interacting protein; Gas growth arrest specific; Msi1, Musashi 1; GSK3, glycogen synthase kinase‐3; OPN, osteopontin; RANKL, receptor activator of nuclear factor‐κ B ligand

Candidate Homo sapiens genes, from OCR of the figure and alias matching: BMP7, BMP2, BMP4, ATF4, IHH, SHH, SMO, HHIP, SUFU, GH1, RUNX2, GSK3B, CTNNB1, WNT1
